4-Nitroquinoline-1-oxide
Homo sapiens, Comparative Toxicogenomics Database, MeSH D015112

4-Nitroquinoline-1-oxide results in increased expression of protein:
- H2AX, TP53 (PMID 32087850)
- GPX4 (PMID 32942007)

4-Nitroquinoline-1-oxide results in increased mutagenesis of gene:
- HPRT1 (PMID 26362870)
- TK1 (PMID 28454271)

4-Nitroquinoline-1-oxide results in increased phosphorylation of protein:
- H2AX (PMID 34510228)

4-Nitroquinoline-1-oxide affects the expression of protein:
- HMOX1 (PMID 32942007)

Interactions in context:
- ABCC1 protein affects the export of 4-Nitroquinoline-1-oxide analog (PMID 15766272)
- Glutathione promotes the reaction [ABCC1 protein affects the export of 4-Nitroquinoline-1-oxide analog] (PMID 15766272)
- [4-Nitroquinoline-1-oxide co-treated with HRAS] results in increased expression of CCND1 mRNA (PMID 20043093)
- nimesulide inhibits the reaction [[4-Nitroquinoline-1-oxide co-treated with HRAS] results in increased expression of CCND1 mRNA] (PMID 20043093)
- Glucose inhibits the reaction [4-Nitroquinoline-1-oxide results in increased expression of GPX2 protein] (PMID 32942007)
- 4-Nitroquinoline-1-oxide promotes the reaction [Glucose results in increased expression of GPX4 protein] (PMID 32942007)
- 4-Nitroquinoline-1-oxide inhibits the reaction [Glucose results in decreased expression of HMOX1 protein] (PMID 32942007)
- [4-Nitroquinoline-1-oxide results in increased susceptibility to Glucose] which results in increased expression of HMOX1 protein (PMID 32942007)
- Glucose inhibits the reaction [4-Nitroquinoline-1-oxide affects the expression of HMOX1 protein] (PMID 32942007)
- [4-Nitroquinoline-1-oxide co-treated with HRAS] results in increased expression of PTGS2 mRNA (PMID 20043093)
- nimesulide inhibits the reaction [[4-Nitroquinoline-1-oxide co-treated with HRAS] results in increased expression of PTGS2 mRNA] (PMID 20043093)
- NQO1 protein results in decreased susceptibility to 4-Nitroquinoline-1-oxide (PMID 9310146)
- NQO1 protein results in increased reduction of 4-Nitroquinoline-1-oxide (PMID 9310146)

Effects on cell and tissue processes:
- 4-Nitroquinoline-1-oxide promotes the reaction [Glucose results in decreased cell redox homeostasis], in Hep G2 Cells (PMID 32942007)
- 4-Nitroquinoline-1-oxide promotes the reaction [[Glucose results in decreased cell redox homeostasis] which results in decreased abundance of Sulfhydryl Compounds], in Hep G2 Cells (PMID 32942007)
- 4-Nitroquinoline-1-oxide results in decreased cell redox homeostasis, in Hep G2 Cells (PMID 32942007)
- [4-Nitroquinoline-1-oxide results in decreased cell redox homeostasis] which results in decreased abundance of Sulfhydryl Compounds, in Hep G2 Cells (PMID 32942007)
- [4-Nitroquinoline-1-oxide results in increased susceptibility to Glucose] which affects cell redox homeostasis, in Liver, Hepatocytes, Cell Line, Tumor (PMID 32942007)
- [[4-Nitroquinoline-1-oxide results in increased susceptibility to Glucose] which affects cell redox homeostasis] which results in increased abundance of Sulfhydryl Compounds, in Liver, Hepatocytes, Cell Line, Tumor (PMID 32942007)
- [4-Nitroquinoline-1-oxide co-treated with Acetylcysteine] results in increased cellular response to DNA damage stimulus, in Liver, Hepatocytes, Cell Line, Tumor (PMID 32942007)
- 4-Nitroquinoline-1-oxide results in increased cellular response to DNA damage stimulus, in Spleen, Cell Line (PMID 26362870)
- 4-Nitroquinoline-1-oxide results in increased cellular response to DNA damage stimulus, in Liver, Hepatocytes, Cell Line, Tumor (PMID 32942007)
- Acetylcysteine inhibits the reaction [4-Nitroquinoline-1-oxide results in increased cellular response to DNA damage stimulus], in Liver, Hepatocytes, Cell Line, Tumor (PMID 32942007)
- Acetylcysteine inhibits the reaction [Glucose promotes the reaction [4-Nitroquinoline-1-oxide results in increased cellular response to DNA damage stimulus]], in Liver, Hepatocytes, Cell Line, Tumor (PMID 32942007)
- Glucose promotes the reaction [4-Nitroquinoline-1-oxide results in increased cellular response to DNA damage stimulus], in Liver, Hepatocytes, Cell Line, Tumor (PMID 32942007)
- [4-Nitroquinoline-1-oxide results in increased negative regulation of mitotic cell cycle] which results in increased G2/M transition of mitotic cell cycle, in Lymphocytes, Cell Line (PMID 32087850)
- 4-Nitroquinoline-1-oxide promotes the reaction [Glucose results in increased glutathione derivative biosynthetic process], in Liver, Hepatocytes, Cell Line, Tumor (PMID 32942007)
- [4-Nitroquinoline-1-oxide results in increased susceptibility to Glucose] which results in increased glutathione derivative biosynthetic process, in Liver, Hepatocytes, Cell Line, Tumor (PMID 32942007)
- 4-Nitroquinoline-1-oxide results in increased micronucleus organization, in Lymphocytes, Cell Line (PMID 32087850)
- 4-Nitroquinoline-1-oxide results in increased negative regulation of mitotic cell cycle, in Lymphocytes, Cell Line (PMID 32087850)
- [[4-Nitroquinoline-1-oxide results in increased superoxide anion generation] which results in increased abundance of Hydrogen Peroxide] which results in increased positive regulation of protein localization to nucleus, in HeLa Cells (PMID 31162603)
- [[[4-Nitroquinoline-1-oxide results in increased superoxide anion generation] which results in increased abundance of Hydrogen Peroxide] which results in increased positive regulation of protein localization to nucleus] which affects the localization of SOD1 protein, in HeLa Cells (PMID 31162603)
- [4-Nitroquinoline-1-oxide co-treated with Acetylcysteine] results in increased positive regulation of reactive oxygen species biosynthetic process, in Liver, Hepatocytes, Cell Line, Tumor (PMID 32942007)
- [4-Nitroquinoline-1-oxide results in decreased susceptibility to Acetylcysteine] which results in increased positive regulation of reactive oxygen species biosynthetic process, in Hep G2 Cells (PMID 32942007)
- 4-Nitroquinoline-1-oxide results in increased positive regulation of reactive oxygen species biosynthetic process, in Liver, Hepatocytes, Cell Line, Tumor (PMID 32942007)
- Acetylcysteine inhibits the reaction [4-Nitroquinoline-1-oxide results in increased positive regulation of reactive oxygen species biosynthetic process], in Liver, Hepatocytes, Cell Line, Tumor (PMID 32942007)
- Acetylcysteine inhibits the reaction [Glucose promotes the reaction [4-Nitroquinoline-1-oxide results in increased positive regulation of reactive oxygen species biosynthetic process]], in Liver, Hepatocytes, Cell Line, Tumor (PMID 32942007)
- Glucose promotes the reaction [4-Nitroquinoline-1-oxide results in increased positive regulation of reactive oxygen species biosynthetic process], in Liver, Hepatocytes, Cell Line, Tumor (PMID 32942007)
- 4-Nitroquinoline-1-oxide inhibits the reaction [Acetylcysteine results in increased reactive oxygen species metabolic process], in Liver, Hepatocytes, Cell Line, Tumor (PMID 32942007)
- 4-Nitroquinoline-1-oxide inhibits the reaction [[Acetylcysteine results in increased reactive oxygen species metabolic process] which results in decreased abundance of Reactive Oxygen Species], in Liver, Hepatocytes, Cell Line, Tumor (PMID 32942007)
- 4-Nitroquinoline-1-oxide results in increased superoxide anion generation, in HeLa Cells (PMID 31162603)
- [4-Nitroquinoline-1-oxide results in increased superoxide anion generation] which results in increased abundance of Hydrogen Peroxide, in HeLa Cells (PMID 31162603)
- [4-Nitroquinoline-1-oxide results in increased superoxide anion generation] which results in increased abundance of Superoxides, in HeLa Cells (PMID 31162603)
